Sildenafil-nanostructured lipid carriers, compared with free sildenafil, can reduce local alveolar haemorrhage
From nanotechnology to immunomodulation: emerging strategies targeting macrophages in high altitude pulmonary hypertension. Yi Zhu, et al. J Nanobiotechnology. 2026;24(NA). PMC13173832, F13

(A) Sildenafil-nanostructured lipid carriers, compared with free sildenafil, can reduce local alveolar haemorrhage. Reproduced with permission [172]. Copyright. 2018, Elsevier. (B) Human umbilical cord MSC-Exos promote macrophage M2 polarization while suppressing the IL-33/ST2 pathway. Reproduced with permission [177]. Copyright. 2023, Oxford University Press

Automatic matches of the figure's words to Homo sapiens gene names (unchecked): STAT3, ST2, IL33
